Organism: Mus musculus

Ligands in cell-cell communication lists:
- Cntf (Ciliary neurotrophic factor): listed by LIANA mouse consensus
- Ctf1 (Cardiotrophin-1): listed by LIANA mouse consensus
- Lif (Leukemia inhibitory factor): listed by LIANA mouse consensus
- Osm (Oncostatin-M): listed by LIANA mouse consensus

Receptor: Il6st+Lifr